Regulon: atf1 regulon
Organism: Schizosaccharomyces pombe
Source: Gene Ontology annotations (PomBase) (part 1 of 2)
Regulator gene: SPBC29B5.01, Atf-CREB family transcription factor Atf1

Activated targets (16):
- pyp2 (SPAC19D5.01), protein tyrosine phosphatase Pyp2: target of RNA polymerase II cis-regulatory region sequence-specific DNA binding, high-throughput direct assay, PMID 40015273; target of DNA-binding transcription activator activity, RNA polymerase II-specific, experiment, PMID 8824588
- cgs2 (SPCC285.09c), dual-specifity cAMP/cGMP phosphodiesterase Cgs2: target of RNA polymerase II cis-regulatory region sequence-specific DNA binding, high-throughput direct assay, PMID 40015273; target of DNA-binding transcription activator activity, RNA polymerase II-specific, direct assay, during or as part of negative regulation of adenylate cyclase-activating glucose-activated G protein-coupled receptor signaling pathway, PMID 15448137
- ctt1 (SPCC757.07c), catalase A: target of DNA-binding transcription activator activity, RNA polymerase II-specific, direct assay, PMID 10731689; target of DNA-binding transcription activator activity, RNA polymerase II-specific, direct assay, PMID 24696293; target of DNA-binding transcription activator activity, RNA polymerase II-specific, mutant phenotype, during or as part of cellular response to oxidative stress, PMID 28652406
- ish1 (SPBC365.12c), nuclear envelope Ish domain protein Ish1: target of DNA-binding transcription activator activity, RNA polymerase II-specific, mutant phenotype, PMID 11751918
- ntp1 (SPBC660.07), alpha,alpha-trehalase Ntp1: target of DNA-binding transcription activator activity, RNA polymerase II-specific, direct assay, PMID 15164362
- ade6 (SPCC1322.13), phosphoribosylaminoimidazole carboxylase Ade6: target of DNA-binding transcription activator activity, RNA polymerase II-specific, experiment, PMID 15292231
- sro1 (SPBC1347.11), protein sro1: target of DNA-binding transcription activator activity, RNA polymerase II-specific, mutant phenotype, PMID 18410345
- ecm33 (SPAC1705.03c), extracellular leucine-rich repeat domain, receptor L domain-like Ecm33: target of DNA-binding transcription activator activity, RNA polymerase II-specific, mutant phenotype, PMID 20032302
- agl1 (SPAPB24D3.10c), maltose alpha-glucosidase Agl1: target of DNA-binding transcription activator activity, RNA polymerase II-specific, mutant phenotype, PMID 24224056
- fbp1 (SPBC1198.14c), fructose-1,6-bisphosphatase Fbp1: target of DNA-binding transcription activator activity, RNA polymerase II-specific, mutant phenotype, PMID 24224056
- gpx1 (SPBC32F12.03c), H2O2 scavenger glutathione peroxidase Gpx1: target of DNA-binding transcription activator activity, RNA polymerase II-specific, mutant phenotype, PMID 24224056
- ecl1 (SPCC70.12c), extender of chronological lifespan protein Ecl1: target of DNA-binding transcription activator activity, RNA polymerase II-specific, direct assay, PMID 24696293
- cdc13 (SPBC582.03), G2/M B-type cyclin Cdc13: target of DNA-binding transcription activator activity, RNA polymerase II-specific, direct assay, PMID 24728197
- hsp9 (SPAP8A3.04c), lipid-binding protein Hsp9: target of DNA-binding transcription activator activity, RNA polymerase II-specific, mutant phenotype, during or as part of cellular response to oxidative stress, PMID 28652406
- srx1 (SPBC106.02c), sulfiredoxin: target of DNA-binding transcription activator activity, RNA polymerase II-specific, mutant phenotype, during or as part of cellular response to oxidative stress, PMID 28652406
- gpd1 (SPBC215.05), glycerol-3-phosphate dehydrogenase Gpd1: target of DNA-binding transcription activator activity, RNA polymerase II-specific, mutant phenotype, during or as part of cellular response to oxidative stress, PMID 28652406; target of DNA-binding transcription activator activity, RNA polymerase II-specific, direct assay, PMID 8824588

Repressed targets (1):
- bfr1 (SPCC18B5.01c), plasma membrane brefeldin A efflux transporter Bfr1: target of RNA polymerase II cis-regulatory region sequence-specific DNA binding, high-throughput direct assay, PMID 40015273; target of negative regulation of transcription by RNA polymerase II, mutant phenotype, during or as part of cellular response to oxidative stress, PMID 9585505

Targets with no stated sign (232):
- psu1 (SPAC1002.13c), beta-glucosidase Psu1: target of RNA polymerase II cis-regulatory region sequence-specific DNA binding, high-throughput direct assay, PMID 40015273
- SPOM_SPAC1002.20 (SPAC1002.20), uncharacterized protein: target of RNA polymerase II cis-regulatory region sequence-specific DNA binding, high-throughput direct assay, PMID 40015273
- SPOM_SPAC1039.02 (SPAC1039.02), phosphoprotein phosphatase: target of RNA polymerase II cis-regulatory region sequence-specific DNA binding, high-throughput direct assay, PMID 40015273
- pma1 (SPAC1071.10c), P3-type proton ATPase Pma1: target of RNA polymerase II cis-regulatory region sequence-specific DNA binding, high-throughput direct assay, PMID 40015273
- sir1 (SPAC10F6.01c), sulfite reductase beta subunit Sir1: target of RNA polymerase II cis-regulatory region sequence-specific DNA binding, high-throughput direct assay, PMID 40015273
- ppk1 (SPAC110.01), serine/threonine protein kinase Ppk1: target of RNA polymerase II cis-regulatory region sequence-specific DNA binding, high-throughput direct assay, PMID 40015273
- SPOM_SPAC110.06 (SPAC110.06), uncharacterized protein: target of RNA polymerase II cis-regulatory region sequence-specific DNA binding, high-throughput direct assay, PMID 40015273
- ntr1 (SPAC1486.03c), RNA-binding splicing factor: target of RNA polymerase II cis-regulatory region sequence-specific DNA binding, high-throughput direct assay, PMID 40015273
- sfp1 (SPAC16.05c), transcription factor Sfp1: target of RNA polymerase II cis-regulatory region sequence-specific DNA binding, high-throughput direct assay, PMID 40015273
- mug143 (SPAC167.06c), protein mug143: target of RNA polymerase II cis-regulatory region sequence-specific DNA binding, high-throughput direct assay, PMID 40015273
- Tf2-2 (SPAC167.08), retrotransposable element/transposon Tf2-type: target of RNA polymerase II cis-regulatory region sequence-specific DNA binding, high-throughput direct assay, PMID 40015273
- SPOM_SPAC16A10.01 (SPAC16A10.01), uncharacterized protein: target of RNA polymerase II cis-regulatory region sequence-specific DNA binding, high-throughput direct assay, PMID 40015273
- SPOM_SPAC1705.02 (SPAC1705.02), uncharacterized protein: target of RNA polymerase II cis-regulatory region sequence-specific DNA binding, high-throughput direct assay, PMID 40015273
- SPOM_SPAC17A2.10C (SPAC17A2.10c), uncharacterized protein: target of RNA polymerase II cis-regulatory region sequence-specific DNA binding, high-throughput direct assay, PMID 40015273
- SPOM_SPAC17A2.11 (SPAC17A2.11), uncharacterized protein: target of RNA polymerase II cis-regulatory region sequence-specific DNA binding, high-throughput direct assay, PMID 40015273
- rrp1 (SPAC17A2.12), ATP-dependent DNA helicase: target of RNA polymerase II cis-regulatory region sequence-specific DNA binding, high-throughput direct assay, PMID 40015273
- pex7 (SPAC17D4.01), peroxin-7: target of RNA polymerase II cis-regulatory region sequence-specific DNA binding, high-throughput direct assay, PMID 40015273
- cdc45 (SPAC17D4.02), DNA replication pre-initiation complex subunit Cdc45: target of RNA polymerase II cis-regulatory region sequence-specific DNA binding, high-throughput direct assay, PMID 40015273
- SPOM_SPAC1834.13 (SPAC1834.13), uncharacterized protein: target of RNA polymerase II cis-regulatory region sequence-specific DNA binding, high-throughput direct assay, PMID 40015273
- SPOM_SPAC186.03 (SPAC186.03), L-asparaginase: target of RNA polymerase II cis-regulatory region sequence-specific DNA binding, high-throughput direct assay, PMID 40015273
- srp14 (SPAC19B12.09), signal recognition particle subunit Srp14: target of RNA polymerase II cis-regulatory region sequence-specific DNA binding, high-throughput direct assay, PMID 40015273
- plb1 (SPAC1A6.04c), lysophospholipase 1: target of RNA polymerase II cis-regulatory region sequence-specific DNA binding, high-throughput direct assay, PMID 40015273
- SPOM_SPAC1F12.10C (SPAC1F12.10c), NADPH-hemoprotein reductase: target of RNA polymerase II cis-regulatory region sequence-specific DNA binding, high-throughput direct assay, PMID 40015273
- ght3 (SPAC1F8.01), plasma membrane gluconate:proton symporter Ght3: target of RNA polymerase II cis-regulatory region sequence-specific DNA binding, high-throughput direct assay, PMID 40015273
- isp3 (SPAC1F8.05), protein isp3: target of RNA polymerase II cis-regulatory region sequence-specific DNA binding, high-throughput direct assay, PMID 40015273
- pdc101 (SPAC1F8.07c), pyruvate decarboxylase: target of RNA polymerase II cis-regulatory region sequence-specific DNA binding, high-throughput direct assay, PMID 40015273
- SPOM_SPAC1F8.08 (SPAC1F8.08), uncharacterized protein: target of RNA polymerase II cis-regulatory region sequence-specific DNA binding, high-throughput direct assay, PMID 40015273
- pcr1 (SPAC21E11.03c), DNA-binding transcription factor Pcr1: target of RNA polymerase II cis-regulatory region sequence-specific DNA binding, high-throughput direct assay, PMID 40015273
- SPOM_SPAC22F8.03C (SPAC22F8.03c), uncharacterized protein: target of RNA polymerase II cis-regulatory region sequence-specific DNA binding, high-throughput direct assay, PMID 40015273
- gdi1 (SPAC22H10.12c), GDP dissociation inhibitor Gdi1: target of RNA polymerase II cis-regulatory region sequence-specific DNA binding, high-throughput direct assay, PMID 40015273
- sld3 (SPAC24H6.06), DNA replication pre-initiation complex subunit Sld3: target of RNA polymerase II cis-regulatory region sequence-specific DNA binding, high-throughput direct assay, PMID 40015273
- SPOM_SPAC25B8.12C (SPAC25B8.12c), nucleotide-sugar phosphatase: target of RNA polymerase II cis-regulatory region sequence-specific DNA binding, high-throughput direct assay, PMID 40015273
- SPOM_SPAC26F1.11 (SPAC26F1.11), uncharacterized protein: target of RNA polymerase II cis-regulatory region sequence-specific DNA binding, high-throughput direct assay, PMID 40015273
- SPOM_SPAC26H5.09C (SPAC26H5.09c), gfo/idh/mocA family oxidoreductase: target of RNA polymerase II cis-regulatory region sequence-specific DNA binding, high-throughput direct assay, PMID 40015273
- SPOM_SPAC27E2.11C (SPAC27E2.11c), Schizosaccharomyces specific protein: target of RNA polymerase II cis-regulatory region sequence-specific DNA binding, high-throughput direct assay, PMID 40015273
- cbm1 (SPAC2E1P3.05c), cellulose-binding domain-containing protein: target of RNA polymerase II cis-regulatory region sequence-specific DNA binding, high-throughput direct assay, PMID 40015273
- eta2 (SPAC31G5.10), RNA polymerase I termination factor, Myb family Eta2: target of RNA polymerase II cis-regulatory region sequence-specific DNA binding, high-throughput direct assay, PMID 40015273
- dbl4 (SPAC328.02), ubiquitin-protein ligase: target of RNA polymerase II cis-regulatory region sequence-specific DNA binding, high-throughput direct assay, PMID 40015273
- tps1 (SPAC328.03), alpha,alpha-trehalose-phosphate synthase (UDP-forming): target of RNA polymerase II cis-regulatory region sequence-specific DNA binding, high-throughput direct assay, PMID 40015273
- kms1 (SPAC3A11.05c), protein Kms1: target of RNA polymerase II cis-regulatory region sequence-specific DNA binding, high-throughput direct assay, PMID 40015273
- mvp1 (SPAC3A11.06), sorting nexin Mvp1: target of RNA polymerase II cis-regulatory region sequence-specific DNA binding, high-throughput direct assay, PMID 40015273
- SPOM_SPAC3H5.11 (SPAC3H5.11), NAD/NADH kinase: target of RNA polymerase II cis-regulatory region sequence-specific DNA binding, high-throughput direct assay, PMID 40015273
- hxk2 (SPAC4F8.07c), hexokinase 2: target of RNA polymerase II cis-regulatory region sequence-specific DNA binding, high-throughput direct assay, PMID 40015273
- mug114 (SPAC4F8.08), protein mug114: target of RNA polymerase II cis-regulatory region sequence-specific DNA binding, high-throughput direct assay, PMID 40015273
- puf5 (SPAC4G8.03c), pumilio family RNA-binding protein Puf5: target of RNA polymerase II cis-regulatory region sequence-specific DNA binding, high-throughput direct assay, PMID 40015273
- SPOM_SPAC4H3.01 (SPAC4H3.01), DNAJ domain-containing protein type Caj1/Djp1: target of RNA polymerase II cis-regulatory region sequence-specific DNA binding, high-throughput direct assay, PMID 40015273
- SPOM_SPAC56F8.15 (SPAC56F8.15), uncharacterized protein: target of RNA polymerase II cis-regulatory region sequence-specific DNA binding, high-throughput direct assay, PMID 40015273
- acp2 (SPAC631.01c), F-actin-capping protein beta subunit acp2: target of RNA polymerase II cis-regulatory region sequence-specific DNA binding, high-throughput direct assay, PMID 40015273
- bdf2 (SPAC631.02), bromodomain-containing protein: target of RNA polymerase II cis-regulatory region sequence-specific DNA binding, high-throughput direct assay, PMID 40015273
- SPOM_SPAC806.11 (SPAC806.11), uncharacterized protein: target of RNA polymerase II cis-regulatory region sequence-specific DNA binding, high-throughput direct assay, PMID 40015273
- hry1 (SPAC869.06c), cation-binding HHE domain-containing protein: target of RNA polymerase II cis-regulatory region sequence-specific DNA binding, high-throughput direct assay, PMID 40015273
- thi9 (SPAC9.10), plasma membrane thiamine/proton high affinity transmembrane transporter Thi9: target of RNA polymerase II cis-regulatory region sequence-specific DNA binding, high-throughput direct assay, PMID 40015273
- SPOM_SPAC977.13C (SPAC977.13c), pseudo: target of RNA polymerase II cis-regulatory region sequence-specific DNA binding, high-throughput direct assay, PMID 40015273
- SPOM_SPAC9E9.01 (SPAC9E9.01), uncharacterized protein: target of RNA polymerase II cis-regulatory region sequence-specific DNA binding, high-throughput direct assay, PMID 40015273
- SPOM_SPAC9E9.04 (SPAC9E9.04), bcap family protein: target of RNA polymerase II cis-regulatory region sequence-specific DNA binding, high-throughput direct assay, PMID 40015273
- sor1 (SPAC9E9.05), sororin: target of RNA polymerase II cis-regulatory region sequence-specific DNA binding, high-throughput direct assay, PMID 40015273
- atd1 (SPAC9E9.09c), aldehyde dehydrogenase: target of RNA polymerase II cis-regulatory region sequence-specific DNA binding, high-throughput direct assay, PMID 40015273
- SPOM_SPACUNK4.15 (SPACUNK4.15), 2',3'-cyclic-nucleotide 3'-phosphodiesterase: target of RNA polymerase II cis-regulatory region sequence-specific DNA binding, high-throughput direct assay, PMID 40015273
- mug153 (SPACUNK4.19), protein mug153: target of RNA polymerase II cis-regulatory region sequence-specific DNA binding, high-throughput direct assay, PMID 40015273
- pfl2 (SPAPB15E9.01c), protein Pfl2: target of RNA polymerase II cis-regulatory region sequence-specific DNA binding, high-throughput direct assay, PMID 40015273
- SPOM_SPAPB15E9.02C (SPAPB15E9.02c), uncharacterized protein: target of RNA polymerase II cis-regulatory region sequence-specific DNA binding, high-throughput direct assay, PMID 40015273
- SPOM_SPAPB15E9.06 (SPAPB15E9.06), uncharacterized protein: target of RNA polymerase II cis-regulatory region sequence-specific DNA binding, high-throughput direct assay, PMID 40015273
- SPOM_SPAPB1A11.03 (SPAPB1A11.03), L-lactate dehydrogenase (cytochrome): target of RNA polymerase II cis-regulatory region sequence-specific DNA binding, high-throughput direct assay, PMID 40015273
- pmc1 (SPAPB2B4.04c), P2 type calcium transporting P-type ATPase Pmc1: target of RNA polymerase II cis-regulatory region sequence-specific DNA binding, high-throughput direct assay, PMID 40015273
- rpn502 (SPAPB8E5.02c), 19S proteasome regulatory subunit Rpn502: target of RNA polymerase II cis-regulatory region sequence-specific DNA binding, high-throughput direct assay, PMID 40015273
- mae1 (SPAPB8E5.03), plasma membrane malate/succinate:proton symporter Mae1: target of RNA polymerase II cis-regulatory region sequence-specific DNA binding, high-throughput direct assay, PMID 40015273
- mfm1 (SPAPB8E5.05), M-factor precursor Mfm1: target of RNA polymerase II cis-regulatory region sequence-specific DNA binding, high-throughput direct assay, PMID 40015273
- SPOM_SPATRNALYS.03 (SPATRNALYS.03), tRNA-Lys: target of RNA polymerase II cis-regulatory region sequence-specific DNA binding, high-throughput direct assay, PMID 40015273
- exg1 (SPBC1105.05), cell wall glucan 1,6-beta-glucosidase Exg1: target of RNA polymerase II cis-regulatory region sequence-specific DNA binding, high-throughput direct assay, PMID 40015273
- SPOM_SPBC12C2.03C (SPBC12C2.03c), methionine synthase reductase: target of RNA polymerase II cis-regulatory region sequence-specific DNA binding, high-throughput direct assay, PMID 40015273
- SPOM_SPBC12C2.14C (SPBC12C2.14c), uncharacterized protein: target of RNA polymerase II cis-regulatory region sequence-specific DNA binding, high-throughput direct assay, PMID 40015273
- mrm1 (SPBC1347.13c), ribose methyltransferase: target of RNA polymerase II cis-regulatory region sequence-specific DNA binding, high-throughput direct assay, PMID 40015273
- ptr2 (SPBC13A2.04c), PTR family peptide transporter: target of RNA polymerase II cis-regulatory region sequence-specific DNA binding, high-throughput direct assay, PMID 40015273
- pgk1 (SPBC14F5.04c), phosphoglycerate kinase Pgk1: target of RNA polymerase II cis-regulatory region sequence-specific DNA binding, high-throughput direct assay, PMID 40015273
- cbh2 (SPBC14F5.12c), CENP-B protein 2: target of RNA polymerase II cis-regulatory region sequence-specific DNA binding, high-throughput direct assay, PMID 40015273
- pho8 (SPBC14F5.13c), alkaline phosphatase: target of RNA polymerase II cis-regulatory region sequence-specific DNA binding, high-throughput direct assay, PMID 40015273
- gsf1 (SPBC15D4.02), protein gsf1: target of RNA polymerase II cis-regulatory region sequence-specific DNA binding, high-throughput direct assay, PMID 40015273
- pho841 (SPBC1683.01), inorganic phosphate transporter Pho841: target of RNA polymerase II cis-regulatory region sequence-specific DNA binding, high-throughput direct assay, PMID 40015273
- SPOM_SPBC1683.02 (SPBC1683.02), adenine/adenosine deaminase family protein: target of RNA polymerase II cis-regulatory region sequence-specific DNA binding, high-throughput direct assay, PMID 40015273
- frp1 (SPBC1683.09c), Fe(3+)-chelate reductase Frp1: target of RNA polymerase II cis-regulatory region sequence-specific DNA binding, high-throughput direct assay, PMID 40015273
- fhn1 (SPBC1685.13), eisosome assembly protein Fhn1: target of RNA polymerase II cis-regulatory region sequence-specific DNA binding, high-throughput direct assay, PMID 40015273
- zrt1 (SPBC16D10.06), high-affinity Zn(2+) transporter Zrt1: target of RNA polymerase II cis-regulatory region sequence-specific DNA binding, high-throughput direct assay, PMID 40015273
- sks2 (SPBC1709.05), ribosome-associated molecular chaperone Sks2: target of RNA polymerase II cis-regulatory region sequence-specific DNA binding, high-throughput direct assay, PMID 40015273
- dus2 (SPBC1709.06), tRNA dihydrouridine synthase Dus2: target of RNA polymerase II cis-regulatory region sequence-specific DNA binding, high-throughput direct assay, PMID 40015273
- zfs1 (SPBC1718.07c), zinc finger protein: target of RNA polymerase II cis-regulatory region sequence-specific DNA binding, high-throughput direct assay, PMID 40015273
- cnp3 (SPBC1861.01c), centromere protein: target of RNA polymerase II cis-regulatory region sequence-specific DNA binding, high-throughput direct assay, PMID 40015273
- abp2 (SPBC1861.02), ARS-binding protein Abp2: target of RNA polymerase II cis-regulatory region sequence-specific DNA binding, high-throughput direct assay, PMID 40015273
- SPOM_SPBC19C7.04C (SPBC19C7.04c), uncharacterized protein: target of RNA polymerase II cis-regulatory region sequence-specific DNA binding, high-throughput direct assay, PMID 40015273
- atf1 (SPBC29B5.01), Atf-CREB family transcription factor Atf1: target of RNA polymerase II cis-regulatory region sequence-specific DNA binding, high-throughput direct assay, PMID 40015273
- SPOM_SPBC31A8.02 (SPBC31A8.02), pseudo: target of RNA polymerase II cis-regulatory region sequence-specific DNA binding, high-throughput direct assay, PMID 40015273
- tdh1 (SPBC32F12.11), glyceraldehyde-3-phosphate dehydrogenase Tdh1: target of RNA polymerase II cis-regulatory region sequence-specific DNA binding, high-throughput direct assay, PMID 40015273
- nep2 (SPBC32H8.02c), NEDD8 protease Nep2: target of RNA polymerase II cis-regulatory region sequence-specific DNA binding, high-throughput direct assay, PMID 40015273
- SPOM_SPBC32H8.15 (SPBC32H8.15), uncharacterized protein: target of RNA polymerase II cis-regulatory region sequence-specific DNA binding, high-throughput direct assay, PMID 40015273
- cdc10 (SPBC336.12c), DNA-binding transcription factor, MBF transcription factor complex subunit Cdc10: target of RNA polymerase II cis-regulatory region sequence-specific DNA binding, high-throughput direct assay, PMID 40015273
- SPOM_SPBC36.02C (SPBC36.02c), spermidine family transporter: target of RNA polymerase II cis-regulatory region sequence-specific DNA binding, high-throughput direct assay, PMID 40015273
- but2 (SPBC3D6.02), But2 family protein But2: target of RNA polymerase II cis-regulatory region sequence-specific DNA binding, high-throughput direct assay, PMID 40015273
- SPOM_SPBC3H7.05C (SPBC3H7.05c), uncharacterized protein: target of RNA polymerase II cis-regulatory region sequence-specific DNA binding, high-throughput direct assay, PMID 40015273
- usp102 (SPBC4B4.07c), U1 snRNP-associated protein Usp102: target of RNA polymerase II cis-regulatory region sequence-specific DNA binding, high-throughput direct assay, PMID 40015273
- ght2 (SPBC4B4.08), plasma membrane glucose/fructose:proton symporter Ght2: target of RNA polymerase II cis-regulatory region sequence-specific DNA binding, high-throughput direct assay, PMID 40015273
- clu1 (SPBC530.06c), protein Clu1: target of RNA polymerase II cis-regulatory region sequence-specific DNA binding, high-throughput direct assay, PMID 40015273
- SPOM_SPBC530.11C (SPBC530.11c), transcription factor: target of RNA polymerase II cis-regulatory region sequence-specific DNA binding, high-throughput direct assay, PMID 40015273
